QARS: innate immunity interactions
Curated in InnateDB. Organism: Homo sapiens.

AES interacts with QARS (physical association). two hybrid, PMID 25416956